FOXF1 (forkhead box F1)
Homo sapiens, CollecTRI2

Regulator class: DNA-binding transcription factor
Content: signed links from curated resources and from text mining of abstracts (ExTRI2); counts in brackets are statements of an increase or a decrease

Activated targets (54):
- ACTG2 (actin gamma 2, smooth muscle): ExTRI2; PMID 23946491
- ACVRL1 (activin A receptor like type 1): ExTRI2 (2 up, 0 down); PMID 35440116
- ATF2 (activating transcription factor 2): ExTRI2; PMID 14607778
- BGLAP (bone gamma-carboxyglutamate protein): ExTRI2; PMID 31858528, 34967263
- BMI1 (BMI1 proto-oncogene, polycomb ring finger): ExTRI2; PMID 14607778, 19020777
- BMP4 (bone morphogenetic protein 4): ExTRI2 (6 up, 0 down); PMID 28797033, 12003781, 19860666, 17881493, 11943666
- CCND1 (cyclin D1): ExTRI2; PMID 27425595
- CCNE2 (cyclin E2): ExTRI2; PMID 27425595
- CD34 (CD34 molecule): ExTRI2; PMID 25091710
- CDH5 (cadherin 5): ExTRI2; PMID 36480964, 12003781
- CDK2 (cyclin dependent kinase 2): ExTRI2; PMID 27425595
- CDKN1A (cyclin dependent kinase inhibitor 1A): ExTRI2 (2 up, 4 down); PMID 27425595, 28878348, 32370197, 14607778
- COL1A1 (collagen type I alpha 1 chain): ExTRI2; PMID 34967263
- EFNB2 (ephrin B2): ExTRI2 (2 up, 0 down); PMID 29963552, 25091710
- ETV1 (ETS variant transcription factor 1): ExTRI2; PMID 29162563, 29431674
- FENDRR (FOXF1 adjacent non-coding developmental regulatory RNA): ExTRI2 (3 up, 1 down); PMID 33739555, 34315444, 33513839, 37888207
- FLT1 (fms related receptor tyrosine kinase 1): ExTRI2; PMID 25091710, 36480964
- GH2 (growth hormone 2): HTRI, TRRUST, SIGNOR, NTNU Curated, DoRothEA_A (5 up, 0 down); PMID 16772323
- HOXB7 (homeobox B7): ExTRI2; PMID 30153454
- ITGB3 (integrin subunit beta 3): ExTRI2, NTNU Curated (6 up, 0 down); PMID 17261592, 25091710
- JAG2 (jagged canonical Notch ligand 2): ExTRI2; PMID 19860666
- KDR (kinase insert domain receptor): ExTRI2 (3 up, 0 down); PMID 25091710, 36480964, 12003781, 11437453
- KRT19 (keratin 19): ExTRI2; PMID 33465243
- KRT7 (keratin 7): ExTRI2 (2 up, 0 down); PMID 33495575, 36775394
- LOX (lysyl oxidase): ExTRI2 (4 up, 0 down); PMID 26908052, 31973710
- MAP3K2 (mitogen-activated protein kinase kinase kinase 2): ExTRI2; PMID 27165781
- MAPK7 (mitogen-activated protein kinase 7): ExTRI2 (2 up, 0 down); PMID 27165781
- MET (MET proto-oncogene, receptor tyrosine kinase): ExTRI2; PMID 14607778
- MMP14 (matrix metallopeptidase 14): ExTRI2; PMID 28878348
- MUC2 (mucin 2, oligomeric mucus/gel-forming): ExTRI2 (2 up, 0 down); PMID 36775394, 33495575
- MYLK (myosin light chain kinase): ExTRI2, NTNU Curated (3 up, 0 down); PMID 23946491
- MYO6 (myosin VI): ExTRI2; PMID 14607778
- MYOCD (myocardin): ExTRI2; PMID 35905011
- NOTCH2 (notch receptor 2): ExTRI2 (2 up, 0 down); PMID 29963552, 12500195, 19020777
- NR3C1 (nuclear receptor subfamily 3 group C member 1): ExTRI2; PMID 14607778
- PDGFB (platelet derived growth factor subunit B): ExTRI2; PMID 25091710
- PECAM1 (platelet and endothelial cell adhesion molecule 1): ExTRI2 (2 up, 0 down); PMID 25091710, 12003781
- RBL1 (RB transcriptional corepressor like 1): ExTRI2; PMID 14607778
- RRAS (RAS related): ExTRI2; PMID 37137915
- SCGB1A1 (secretoglobin family 1A member 1): ExTRI2, GOA (3 up, 0 down); PMID 8626802
- SELP (selectin P): ExTRI2, NTNU Curated (2 up, 0 down); PMID 9486531
- SFTPB (surfactant protein B): ExTRI2; PMID 8626802
- SHH (sonic hedgehog signaling molecule): ExTRI2 (2 up, 0 down); PMID 26745863
- SNAI1 (snail family transcriptional repressor 1): ExTRI2 (3 up, 0 down); PMID 30189360
- STAT3 (signal transducer and activator of transcription 3): ExTRI2; PMID 31199666
- TEK (TEK receptor tyrosine kinase): ExTRI2; PMID 25091710
- TJP1 (tight junction protein 1): ExTRI2 (4 up, 0 down); PMID 36897043
- UBE2D2 (ubiquitin conjugating enzyme E2 D2): ExTRI2; PMID 26912277
- UBE2D4 (ubiquitin conjugating enzyme E2 D4): ExTRI2; PMID 26912277
- VEGFA (vascular endothelial growth factor A): ExTRI2 (4 up, 0 down); PMID 30253191, 11437453
- WNK1 (WNK lysine deficient protein kinase 1): ExTRI2; PMID 27165781
- WNT11 (Wnt family member 11): ExTRI2; PMID 30153454
- WNT2 (Wnt family member 2): ExTRI2; PMID 30153454
- WNT5A (Wnt family member 5A): ExTRI2 (7 up, 1 down); PMID 30153454, 34967263, 36542853, 19424602

Repressed targets (32):
- ACTA1 (actin alpha 1, skeletal muscle): ExTRI2; PMID 32496870
- ALPP (alkaline phosphatase, placental): ExTRI2; PMID 31981979
- ARPC2 (actin related protein 2/3 complex subunit 2): ExTRI2 (0 up, 4 down); PMID 25260753
- CCL2 (C-C motif chemokine ligand 2): ExTRI2 (0 up, 2 down); PMID 37137915, 12500195
- CD44 (CD44 molecule (IN blood group)): ExTRI2; PMID 27042124, 28878348
- CDH11 (cadherin 11): ExTRI2; PMID 29642003
- CDH2 (cadherin 2): ExTRI2; PMID 29642003
- CDKN1B (cyclin dependent kinase inhibitor 1B): ExTRI2; PMID 27425595
- COL1A2 (collagen type I alpha 2 chain): ExTRI2 (0 up, 2 down); PMID 30670377
- COL5A2 (collagen type V alpha 2 chain): ExTRI2 (0 up, 2 down); PMID 30670377
- CTNNB1 (catenin beta 1): ExTRI2 (1 up, 1 down); PMID 34967263
- CXCL10 (C-X-C motif chemokine ligand 10): ExTRI2; PMID 12500195
- CXCL12 (C-X-C motif chemokine ligand 12): ExTRI2 (0 up, 4 down); PMID 18421012
- ENPP2 (ectonucleotide pyrophosphatase/phosphodiesterase 2): ExTRI2 (0 up, 4 down); PMID 33277571
- EPHB4 (EPH receptor B4): ExTRI2; PMID 29963552
- FGF18 (fibroblast growth factor 18): ExTRI2 (0 up, 2 down); PMID 26745863
- FN1 (fibronectin 1): ExTRI2; PMID 32496870
- IRX3 (iroquois homeobox 3): ExTRI2; PMID 11124112
- MIR342 (microRNA 342): ExTRI2; PMID 32758486
- MMP2 (matrix metallopeptidase 2): ExTRI2 (0 up, 2 down); PMID 30670377
- PCNA (proliferating cell nuclear antigen): ExTRI2; PMID 27042124
- PDLIM3 (PDZ and LIM domain 3): ExTRI2; PMID 31858528, 35642703
- RUNX2 (RUNX family transcription factor 2): ExTRI2; PMID 31858528, 35642703
- S1PR1 (sphingosine-1-phosphate receptor 1): ExTRI2 (1 up, 1 down); PMID 27095594
- SMAD2 (SMAD family member 2): ExTRI2; PMID 26908052
- TGFB1 (transforming growth factor beta 1): ExTRI2 (1 up, 1 down); PMID 12500195, 31858528
- TIMP2 (TIMP metallopeptidase inhibitor 2): ExTRI2; PMID 30670377
- TIMP3 (TIMP metallopeptidase inhibitor 3): ExTRI2; PMID 28878348
- TNF (tumor necrosis factor): ExTRI2; PMID 37137915
- TP53 (tumor protein p53): ExTRI2; PMID 14607778
- VCAM1 (vascular cell adhesion molecule 1): ExTRI2; PMID 11124112
- WIF1 (Wnt inhibitory factor 1): ExTRI2; PMID 30153454

Targets with no sign in the literature, given a positive sign by the database's default rules (34):
- NGF (nerve growth factor): ExTRI2; PMID 33465243
- MATN2 (matrilin 2): ExTRI2; PMID 24722050
- SIRPA (signal regulatory protein alpha): ExTRI2; PMID 24722050
- CDKN2B (cyclin dependent kinase inhibitor 2B): ExTRI2; PMID 28878348
- MMP13 (matrix metallopeptidase 13): ExTRI2; PMID 33465243
- ESM1 (endothelial cell specific molecule 1): ExTRI2; PMID 24722050
- GLI3 (GLI family zinc finger 3): ExTRI2; PMID 11943666
- SLIT2 (slit guidance ligand 2): ExTRI2; PMID 27638768
- CASP3 (caspase 3): ExTRI2; PMID 37539708
- HGF (hepatocyte growth factor): ExTRI2, GEREDB; PMID 20233876
- KIT (KIT proto-oncogene, receptor tyrosine kinase): ExTRI2; PMID 29162563
- GRINA (glutamate ionotropic receptor NMDA type subunit associated protein 1): ExTRI2; PMID 24722050
- IGFBP3 (insulin like growth factor binding protein 3): ExTRI2; PMID 24722050
- SOX11 (SRY-box transcription factor 11): ExTRI2; PMID 27638768
- EDNRB (endothelin receptor type B): ExTRI2; PMID 27638768
- GHR (growth hormone receptor): ExTRI2; PMID 27638768
- FGF10 (fibroblast growth factor 10): ExTRI2; PMID 11943666
- COL18A1 (collagen type XVIII alpha 1 chain): ExTRI2; PMID 24722050
- CPAP (centrosome assembly and centriole elongation protein): ExTRI2; PMID 28878348
- TUBB4A (tubulin beta 4A class IVa): ExTRI2; PMID 28878348
- GLI1 (GLI family zinc finger 1): ExTRI2; PMID 34546975
- FGF2 (fibroblast growth factor 2): ExTRI2, GEREDB; PMID 20233876
- IRF8 (interferon regulatory factor 8): ExTRI2; PMID 23444129
- NOS3 (nitric oxide synthase 3): ExTRI2; PMID 24722050
- RASL11B (RAS like family 11 member B): ExTRI2; PMID 24722050
- COL6A2 (collagen type VI alpha 2 chain): ExTRI2; PMID 24722050
- GH1 (growth hormone 1): ExTRI2; PMID 16772323
- IL1B (interleukin 1 beta): ExTRI2; PMID 24722050
- COL15A1 (collagen type XV alpha 1 chain): ExTRI2; PMID 24722050
- CDH1 (cadherin 1): ExTRI2, TRRUST; PMID 24186199
- ADAMTS9 (ADAM metallopeptidase with thrombospondin type 1 motif 9): ExTRI2; PMID 28878348
- SRSF1 (serine and arginine rich splicing factor 1): ExTRI2; PMID 34093754
- MALL (mal, T cell differentiation protein like): ExTRI2; PMID 24722050
- FSCN1 (fascin actin-bundling protein 1): ExTRI2; PMID 24722050
